Pathway figure: Combination therapy with miR34a and doxorubicin synergistically inhibits Dox-resistant breast cancer progression via down-regulation of Snail through suppressing Notch/NFKB and RAS/RAF/MEK/ERK signaling pathway
Paper: Combination therapy with miR34a and doxorubicin synergistically inhibits Dox-resistant breast cancer progression via down-regulation of Snail through suppressing Notch/NF-κB and RAS/RAF/MEK/ERK signaling pathway. Xiaoxia Yang, et al. Acta Pharm Sin B. 2021 Sep;11(9):2819-2834. PMC8463267, F10
Text mining of the figure suggests these Homo sapiens genes: CD44, MIR34A, CDH2, CDH1

Caption: The proposed pathway of synergistic anti-tumor effects of miR34a and Dox in MCF-7/A cells.
